Organism: Xanthomonas campestris pv. campestris (strain B100)

Member: tRNA-cytidine(32) 2-sulfurtransferase, gene ttcA (xcc-b100_4304), UniProt B0RYY8, EC 2.8.1.-
  cytidine(32) in tRNA + S-sulfanyl-L-cysteinyl-[cysteine desulfurase] + AH2 + ATP => 2-thiocytidine(32) in tRNA + L-cysteinyl-[cysteine desulfurase] + A + AMP + diphosphate + H(+) [RHEA:57048]
  Cofactors: Mg(2+), [4Fe-4S] cluster
  Location: Cytoplasm
  Evidence for the pathway: by sequence model

Pathway: tRNA modification in Xanthomonas campestris pv. campestris (strain B100).
